Organisms with evidence: Escherichia coli str. K-12 substr. MG1655, Saccharomyces cerevisiae, Homo sapiens, Arabidopsis thaliana
Source: MetaCyc

Steps:
1. ATP + GDP => AMP + ppGpp + H+ (EC 2.7.6.5)
   enzyme: GDP pyrophosphokinase [Escherichia coli], encoded by relA (b2784); inhibited by ppGpp; located in cytosol
   enzyme: GDP diphosphokinase [Escherichia coli], encoded by spoT (b3650); located in cytosol
   follows step 2
2. ppGpp + H2O => diphosphate + GDP (EC 3.1.7.2)
   enzyme: guanosine-3',5'-bis(diphosphate) 3'-diphosphatase [Escherichia coli], encoded by spoT (b3650); cofactors: Mn2+; activated by ATP; inhibited by Li+, levallorphan, picolinate, o-phenanthroline, pGpp, tetracycline; located in cytosol
   follows step 6
3. ATP + GDP => ADP + GTP (EC 2.7.4.6)
   enzyme: GDP kinase [Saccharomyces cerevisiae], encoded by YNK1 (YKL067W)
   enzyme: GDP kinase [Escherichia coli], encoded by ndk (b2518), adk (b0474); located in cytosol
   enzyme: GDP kinase [Homo sapiens], encoded by NME1 (P15531) + NME2 (P22392)
   enzyme: GDP kinase [Arabidopsis thaliana], encoded by NDPK1 (At4g09320)
4. pppGpp + H2O => GTP + diphosphate (EC 3.1.7.2)
   enzyme: guanosine 3'-diphosphate 5'-triphosphate 3'-diphosphatase [Escherichia coli], encoded by spoT (b3650); located in cytosol
   follows step 5
5. ATP + GTP => pppGpp + AMP + H+ (EC 2.7.6.5)
   enzyme: GTP pyrophosphokinase [Escherichia coli], encoded by relA (b2784); located in cytosol
   follows step 3
6. H2O + pppGpp => H+ + phosphate + ppGpp (EC 3.6.1.40)
   enzyme: guanosine-5'-triphosphate,3'-diphosphate phosphatase [Escherichia coli], encoded by gpp (b3779); cofactors: ammonium, Mg2+; inhibited by sodium fluoride, ppGpp, Na+, K+, pppApp; located in cytosol

Genes (9): relA, spoT, YNK1, ndk, adk, NME1, NME2, NDPK1, gpp

This is the pathway ppGpp metabolism

Identifier: PPGPPMET-PWY
Synonyms: guanosine 3'-diphosphate 5'-diphosphate biosynthesis; ppGpp biosynthesis
Pathway class: Metabolic Regulator Biosynthesis
Expected taxonomic range: Bacteria
